Pathway figure: Crosstalk between the canonical and non-canonical transforming growth factor-beta1 (TGFB1) and myostatin pathways
Paper: Role of TGF-β signaling in inherited and acquired myopathies. Tyesha N Burks, et al. Skelet Muscle. 2011;1:19-19. PMC3156642, Figure 1
Possible Homo sapiens genes, matched automatically to the figure's text: SMAD7, SMAD2, SMAD3, SMAD4

Caption: Crosstalk between the canonical and non-canonical transforming growth factor-beta1 (TGF-β1) and myostatin pathways. Once the TGF-β1 or myostatin ligands bind to the appropriate type I and type II receptors, cross-phosphorylation of the type I receptor occurs, leading to the phosphorylation of downstream effectors. In the canonical pathway, the type I receptor phosphorylates Smad2/3, which then binds to Smad4 and translocates into the nucleus to act as transcription factors. In the non-canonical pathway, the type I receptor phosphorylates proteins that are involved in the activation of the mitogen-activated protein kinases (MAPKs). Activated MAPKs can then regulate transcription factors and/or the Smad proteins through direct interactions or via downstream proteins.
